2 reactions in ModelSEED biochemistry, ordered through shared intermediates.

1. Fumarate + Menaquinols <=> Succinate + Menaquinones
  FRD, rxn20745; EC 1.3.5.4
2. 2 H+ [inside] + H2 [outside] + Menaquinones [inside] <=> 2 H+ [outside] + Menaquinols [inside]
  menaquinone hydrogenase (acceptor), rxn26158; EC 1.12.99.6

The MetaCyc pathway above is hydrogen to fumarate electron transfer.
Classes: Electron Transfer; Anaerobic Respiration; ; Generation of Precursor Metabolite and Energy